Type: protein
Organism: Homo sapiens

Curated causal relations that act on it:
1. CSNK2A1 (Casein kinase II subunit alpha) up-regulates [this protein] by phosphorylation at Ser812 (FPRSLDDsEEDDDED).
  Evidence (PMID 14742446; Homo sapiens): Ser(812) can be phosphorylated by ck2 in vitro and substitution s812a results in failure to incorporate phosphate in cultured epithelial cells.
2. PRKD1 (Serine/threonine-protein kinase D1) up-regulates the activity of [this protein] by phosphorylation at Ser801 (SSLPRPMsSRSFPRS).
  Evidence (PMID 20881056; Homo sapiens, HEK-293 cell): Here, we report the identification of a previously unrecognized phosphorylation site within the [this protein] C terminus (Ser801), and we demonstrate that it is phosphorylated by protein kinase D. Phosphorylation at this site was significantly increased in response to serum and epidermal growth factor stimulation.We confirmed previous studies showing that PC2 mediated Ca2+ release from the ER can be stimulated by ATP.Phosphorylation at Ser801 seems to be permissive for this activity without altering the subcellular localization nor homophilic and heterophilic (with PC1) interactions of wild-type PC2.
3. PRKD2 (Serine/threonine-protein kinase D2) up-regulates the activity of [this protein] by phosphorylation at Ser801 (SSLPRPMsSRSFPRS).
  Evidence (PMID 20881056; Canis lupus familiaris, MDCK cell): Here, we report the identification of a previously unrecognized phosphorylation site within the [this protein] C terminus (Ser801), and we demonstrate that it is phosphorylated by protein kinase D. These results suggest that growth factor-stimulated, protein kinase D-mediated phosphorylation of [this protein] is essential for its ER channel function and links extracellular stimuli to its effects on cell growth and intracellular calcium regulation.
4. GSK3A (Glycogen synthase kinase-3 alpha) acts, with unknown effect, on [this protein] by phosphorylation at Ser76 (AGAAASPsPPLSSCS).
  Evidence (PMID 16551655; Homo sapiens, HEK-293 cell, kidney): We report the identification of a new phosphorylation site for pc2 within its n-terminal domain (ser(76)) and demonstrate that this residue is phosphorylated by glycogen synthase kinase 3 (gsk3).

Regulated entity: PKD2
Identifier: Q13563
Protein name: Polycystin-2